cyclin D1*/CDK4/CDKN1A (CDK4:cyclin D1*:p21Cip*)
Signalling relations curated in SPIKE. Organism: Homo sapiens.
Generated from Curie s781

- Complex with members: CCND1, CDKN1A, CDK4
- Downstream: cyclin D1*/CDK4/CDKN1A activates (+) p130*/E2F4/DP2*/_br_Sin3B/HDAC1/SUV39H1. PMID: 12006580 Generated from Curie catalysis re289_c_s781 and reaction (re289) [Calzone 2008, PMID 18319725]
- Downstream: cyclin D1*/CDK4/CDKN1A activates (+) p107*/E2F4/DP2*. PMID: 12006580 Generated from Curie catalysis re92_c_s781 and reaction (re92) [Calzone 2008, PMID 18319725]